DKKs (Dickkopf homologs)
Signalling relations curated in SPIKE. Organism: Homo sapiens.

Family with members: DKK1, DKK4, DKK2, DKK3
Downstream: DKKs inhibits (-) LRP5 by physical interaction [Kawano 2003, PMID 12775774]
Downstream: DKKs inhibits (-) LRP6 by physical interaction [Kawano 2003, PMID 12775774]
Downstream: DKKs inhibits (-) LRP5/6. Extracted automatically from Kegg XML filespath:hsa04310 [Zorn 2001, PMID 11516963] [Pannone 2010, PMID 20811686]